Morphinone (cpd01196) in ModelSEED biochemistry

formula C17H18NO3, charge 1, mass 283.0; SMILES C[NH+]1CC[C@]23c4c5ccc(O)c4O[C@H]2C(=O)C=C[C@H]3[C@H]1C5; InChIKey PFBSOANQDDTNGJ-YNHQPCIGSA-O

Synonyms: 3-hydroxy-17-methyl-7,8-didehydro-4,5-epoxy-5alpha-morphinan-17-ium-6-one; morphiniumone cation; morphinone cation

KEGG C01735; MetaCyc MORPHINONE; ChEBI 57728

Formed in:
- NAD + Morphine <=> NADH + H+ + Morphinone (rxn02565, EC 1.1.1.218)
- NADP + Morphine <=> NADPH + H+ + Morphinone (rxn02566, EC 1.1.1.218)
- Morphine + NAD-P-OR-NOP <=> H+ + Morphinone + NADH-P-OR-NOP (rxn20210, EC 1.1.1.218)
- O2 + 2-Oxoglutarate + Oripavine => CO2 + Succinate + Formaldehyde + Morphinone (rxn39413)
Consumed in:
- Morphinone <=> Oripavine (rxn02627, EC 1.14.11.31)